3-Oxo-5,6-dehydrosuberyl-CoA semialdehyde (cpd21185) in ModelSEED biochemistry

formula C29H40N7O19P3S, charge -4, mass 919.0; SMILES CC(C)(COP(=O)([O-])OP(=O)([O-])OC[C@H]1O[C@@H](n2cnc3c(N)ncnc32)[C@H](O)[C@@H]1OP(=O)([O-])[O-])[C@@H](O)C(=O)NCCC(=O)NCCSC(=O)CC(=O)C/C=C\CC=O; InChIKey XYGQIZWAZKPGNV-ZVEAYUPDSA-J

Synonyms: (5Z)-3,8-dioxooct-5-enoyl-CoA; 3-oxo-5,6-didehydrosuberyl-CoA semialdehyde

KEGG C19946; MetaCyc CPDMETA-13650

Consumed in:
- H2O + NADP + 3-Oxo-5,6-dehydrosuberyl-CoA semialdehyde => NADPH + 2 H+ + 3-Oxo-5,6-dehydrosuberyl-CoA (rxn16661, EC 1.17.1.7, 1.2.1.91)
- 3-Oxo-5,6-dehydrosuberyl-CoA semialdehyde => H2O + 2-Oxepin-2(3H)-ylideneacetyl-CoA (rxn16677, EC 3.3.2.12, 3.7.1.16)
- 3-Oxo-5,6-dehydrosuberyl-CoA semialdehyde => H2O + 2-hydroxycyclohepta-1,4,6-triene-1-carboxyl-CoA (rxn42803)